Pyriproxyfen
KEGG drug D08455
Also called: Cyclio [veterinary] (TN)

Properties:
  Formula: C20H19NO3
  Exact mass: 321.1365
  Mol weight: 321.3698

Efficacy:
  Antiparasitic

Classification:
  Classification of Japanese OTC drugs > Agents for sanitation > 82 Pesticides
  Risk category of Japanese OTC drugs > Second-class OTC drugs > Not used for human > Insecticides
  Animal drugs in Japan > 99  Agents for not mainly purpose of therapeutic > 993  Insecticides and insect-repellents > 9939  Other insecticides and insect repellents

Comment:
  veterinary medicine
  Juvenile hormone mimic
  Larval growth inhibitor
  Same as: C18605

Cross-references:
  CAS: 95737-68-1
  PubChem: 96025141
  ChEBI: 39260
  LigandBox: D08455
  NIKKAJI: J227.495G
